Organism: Homo sapiens
Source: miRTarBase
Content: experimentally tested microRNA to target interactions; genes are those of the organism named

Repressed targets with strong evidence (23):
- AGO2 (argonaute RISC catalytic component 2): Luciferase reporter assay; Luciferase reporter assay, Western blot (site UCCAGAAUGCCUUCCGUCCCAGA); Luciferase reporter assay, Western blot; Luciferase reporter assay, Western blotting, qRT-PCR, Flow cytometry; Luciferase reporter assay, Western blotting (site UUUUCCAGAAUGCCUUCCGUCCC); PMID 24361012, 23696368, 32021286, 36424716
- AKT1 (AKT serine/threonine kinase 1): Luciferase reporter assay; PMID 27666871
- AKT2 (AKT serine/threonine kinase 2): qRT-PCR, Luciferase reporter assay, Western blot (site TTATCTGACAGTTCTCCGTCC); Luciferase reporter assay, qRT-PCR (site UUAUCUGACAGUUCUCCGUCCC, UUAUCUGACAGUUCUACGCCGC); qRT-PCR, Luciferase reporter assay, Western blot, Other, PAR-CLIP; PMID 20409325, 27418134, 27666871
- BCL2 (BCL2 apoptosis regulator): Luciferase reporter assay; PMID 24157866
- BIN3 (bridging integrator 3): Luciferase reporter assay; PMID 27666871
- COL6A2 (collagen type VI alpha 2 chain): Immunohistochemistry (IHC), Luciferase reporter assay, qRT-PCR, Western blotting (site GUGAGCCCACCCCGUCCAUGGUGCUAAGC); PMID 32581558
- EZR (ezrin): Luciferase reporter assay, qRT-PCR, Western blot (site UGGACGGAGAACUGAUAAGGGU); PMID 25251993
- GAS1 (growth arrest specific 1): qRT-PCR, Western blot; PMID 26805687
- HAMP (hepcidin antimicrobial peptide): Luciferase reporter assay, Western blotting, Immunoprecipitaion (IP), qRT-PCR; PMID 33021399
- INPPL1 (inositol polyphosphate phosphatase like 1): Luciferase reporter assay (site gggugggggcggguguccguccg); PMID 24183204
- MYC (MYC proto-oncogene, bHLH transcription factor): Luciferase reporter assay; PMID 24157866
- NFATC2 (nuclear factor of activated T cells 2): Luciferase reporter assay, qRT-PCR, Western blot (site GUUGAUCUUAAUGGUGUUCCGUCCAAAUA); PMID 19286996
- PDGFB (platelet derived growth factor subunit B): Immunoblot, Luciferase reporter assay, qRT-PCR; PMID 27825105
- PKM (pyruvate kinase M1/2): Immunocytochemistry, Luciferase reporter assay, qRT-PCR, Western blot; PMID 27431728
- PLPP3 (phospholipid phosphatase 3): Immunoblot, Luciferase reporter assay, qRT-PCR; PMID 27825105
- PPP1R13L (protein phosphatase 1 regulatory subunit 13 like): Luciferase reporter assay; PMID 28012196
- PRKCB (protein kinase C beta): Luciferase reporter assay; PMID 27666871
- SLC7A5 (solute carrier family 7 member 5): PAR-CLIP, luciferasereporterassay, westernblotting, qrt-pcr; PMID 31803607
- SND1 (staphylococcal nuclease and tudor domain containing 1): qRT-PCR, Luciferase reporter assay, Immunofluorescence, Immunohistochemistry, Western blot (site GCCCTCGTCCCA GCTCTCTGTCCA); PMID 25216670
- SNHG11 (small nucleolar RNA host gene 11): Luciferase reporter assay, Western blotting, qRT-PCR, Flow cytometry; PMID 32021286
- SOX7 (SRY-box transcription factor 7): Flow, Luciferase reporter assay, qRT-PCR, Western blot (site UGAGUGGCAGAGGAGCCGCAAAG, UGAGUGGCAGAGAGGAGCCGUCCAG); PMID 24558429
- TNFAIP2 (TNF alpha induced protein 2): Immunohistochemistry, Luciferase reporter assay, qRT-PCR, Western blot; PMID 25888093
- ZFPM2 (zinc finger protein, FOG family member 2): Immunoblot, Luciferase reporter assay, qRT-PCR; PMID 27825105

Weak evidence from HITS-CLIP, PMID 19536157 (1):
GNL3L

Weak evidence from HITS-CLIP, PMID 23313552 (3):
- LIFR (LIF receptor subunit alpha)
- TACO1 (translational activator of cytochrome c oxidase I)
- TNFRSF13C (TNF receptor superfamily member 13C)

Weak evidence from PAR-CLIP, PMID 20371350 (4):
- CSF1 (colony stimulating factor 1)
- LRRC8A (leucine rich repeat containing 8 VRAC subunit A)
- MEIS3P1 (Meis homeobox 3 pseudogene 1)
- OPRD1 (opioid receptor delta 1)

Weak evidence from PAR-CLIP, PMID 22012620 (1):
SELENOS

Weak evidence from PAR-CLIP, PMID 22291592 (1):
- DESI1 (desumoylating isopeptidase 1)

Weak evidence from PAR-CLIP, PMID 23592263 (8):
CNBP, FN3K, GPRIN1, NFIC, POM121C, RAI1, TJP3, TNPO2

Weak evidence from PAR-CLIP, PMID 24398324 (1):
USH1G

Weak evidence from PAR-CLIP, PMID 26701625 (14):
ARHGDIA, BCL2L1, CARM1, CBX8, CEP170B, FSCN1, IFFO2, KLC2, PLAGL2, PPP6R1, PTPA, SURF6, TM9SF4, ZSCAN25

Weak evidence from PAR-CLIP, PMID 27292025 (2):
- PEAK3 (PEAK family member 3)
- TPP1 (tripeptidyl peptidase 1)

microRNA: hsa-miR-184
